(E)-S-(1-butenyl) cysteine S-oxide (cpd23955) in ModelSEED biochemistry

formula C7H13NO3S, charge 0, mass 191.0; SMILES CC/C=C/S(=O)C[C@H]([NH3+])C(=O)[O-]; InChIKey SNXJMSVHWSIWAN-DAWATQQYSA-N

Synonyms: homoisoalliin

MetaCyc CPD-13604

Consumed in:
- H2O + (E)-S-(1-butenyl) cysteine S-oxide <=> NH3 + Pyruvate + 1-butenesulfenate (rxn23062, EC 4.4.1.-)
- (E)-S-(1-butenyl) cysteine S-oxide <=> Dehydroalanine + 1-butenesulfenate (rxn45456)